MNXR197126: RXN-8635.c

Reaction: betanidin quinone + 2 H2O = Betanidin + 2 H(+) + H2O2
Mass and charge balanced.
Compounds:
- betanidin quinone (MNXM1371264; chebi:133394), C18H14N2O8, charge 0, SMILES O=C(O)C1=N[C@H](C(=O)O)CC(C=CN2C3=CC(=O)C(=O)C=C3C[C@H]2C(=O)O)=C1
- H2O (WATER; mnx:WATER), H2O, charge 0, SMILES [H]O[H]
- Betanidin (MNXM1371738; seedM:cpd05446), C18H14N2O8, charge -2, SMILES O=C([O-])C1=N[C@H](C(=O)[O-])CC(C/C=[N+]2/C3=CC(O)=C(O)C=C3C[C@H]2C(=O)[O-])=C1
- H(+) (MNXM1; mnx:PROTON), H, charge 1, SMILES [H+]
- H2O2 (MNXM732620; chebi:16240), H2O2, charge 0, SMILES [H]OO[H]
EC numbers: 1.11.1.7 (peroxidase)

The same reaction in each source database:
- ModelSEED rxn25049 (RXN-8635.c): H2O2 + Betanidin = 2 H2O + betanidin quinone
- ModelSEED rxn38460 (RXN-8635.d): H2O2 + Betanidin = 2 H2O + betanidin quinone
- ModelSEED rxn38461 (RXN-8635.e): H2O2 + Betanidin = 2 H2O + betanidin quinone
- ModelSEED rxn38462 (RXN-8635.n): H2O2 + Betanidin = 2 H2O + betanidin quinone
